RAD52 (RAD52 homolog (S. cerevisiae))
Signalling relations curated in SPIKE. Organism: Homo sapiens.

Member of: Recombinase (complex)
Upstream: MIR373 inhibits (-) RAD52 by mrna stability [Wan 2011, PMID 21741842] [Crosby 2009, PMID 19141645]
Upstream: ATM regulates (effect not stated) RAD52 by phosphorylation [Matsuoka 2007, PMID 17525332]
Upstream: ABL1 activates (+) RAD52 by phosphorylation [Kitao 2002, PMID 12379650] [Colicelli 2010, PMID 20841568]
Upstream: RAD51 activates (+) RAD52 by physical interaction [Kurumizaka 1999, PMID 10448035]
Upstream: ssDNA activates (+) RAD52 by physical interaction [Kagawa 2001, PMID 11454867]
Upstream: WRN activates (+) RAD52 by physical interaction [Yang 2003, PMID 12919958]
Downstream: RAD52 activates (+) RAD51 by physical interaction [Kurumizaka 1999, PMID 10448035]
Interacts with: ERCC2 (Y2H) [PMID 12372413]; RAD52 (Y2H) [PMID 12750383]; RAD52 (Y2H) [PMID 12750383]; ERCC3 (Y2H) [PMID 12372413]; WRN (Y2H) [PMID 12750383, 17145710]; RAD51 (Y2H) [PMID 12750383, 17145710]